# uncharacterized protein
KEGG ortholog K06883

Functional classification
* KEGG Orthology (KO) > Not Included in Pathway or Brite > Poorly characterized > Function unknown

Genes in model organisms
* Synechocystis sp. PCC 6803: sll0804, slr1306, slr1462

Cross-references
* COG: COG1100

References
* Zhang S et al. Identification of two genes, sll0804 and slr1306, as putative components of the CO2-concentrating mechanism in the cyanobacterium Synechocystis sp. strain PCC 6803. J Bacteriol 190:8234-7 (2008) doi:10.1128/JB.01126-08
